Alanine metabolism

Organism: Neospora caninum Liverpool
Source: Library of Apicomplexan Metabolic Pathways (LAMP)

Enzymes:
- Alanine dehydrogenase; EC Number: 1.4.1.1; Gene id: NCLIV_021470
- Alanine dehydrogenase; EC Number: 1.4.1.1; Gene id: NCLIV_021480
- Alanine dehydrogenase; EC Number: 1.4.1.1; Gene id: NCLIV_058000
- Alanine transaminase; EC Number: 2.6.1.2; Gene id: NCLIV_024040
- Alanine racemase; EC Number: 5.1.1.1; Gene id: NCLIV_010840
- Ala-tRNA ligase; EC Number: 6.1.1.7; Gene id: NCLIV_061050
- other listed genes: NC_LIV_tRNA_020005, NC_LIV_tRNA_020006, NC_LIV_tRNA_030004
- other listed genes: NC_LIV_tRNA_040004, NC_LIV_tRNA_060006, NC_LIV_tRNA_140002
- other listed genes: NC_LIV_tRNA_140020

The single step synthesis of alanine from pyruvate is unique to Coccidians such as Toxoplasma and Neospora among the phylum of Apicomplexa. This is absent in other groups such as Plasmodium, Theileria and Cryptosporidium species, which utilise alanine from host [1]. Alanine dehydrogenase and alanine transaminase are the enzymes which catalyse this one step conversion. Alanine racemase, a pyridoxal phosphate dependent enzyme which catalyses isomerisation of L-alanine to D-alanine is present in Plasmodium falciparum, Neospora caninum and Toxoplasma gondii genomes and annotated to pyridoxal phosphate metabolism pathway in MPMP as an example of enzyme which requires pyridoxal phosphate as cofactor for its function. The only difference between T. gondii and N. caninum in this pathway is the copy number variation of alanine dehydrogenase enzyme (2 in T. gondii and 3 in N. caninum).
List of genes annotated as tRNA-Ala in N. Caninum genome

Sources and fates of metabolites:
- substrate Pyruvate, from Glycolysis
- product D-alanine, used in ?
- substrate Glutamate, from Glutamate metabolism
- product 2-oxglutarate, used in Tricarboxylic acid (TCA) cycle, Glutamate metabolism
